Organism: Homo sapiens

Regulation collected from pathway and interaction resources:
AR (Androgen receptor) regulates transcription of [this gene product] [HTRIdb; PMID 20610535]
FOXP3 (Forkhead box protein P3) regulates transcription of [this gene product] [HTRIdb; PMID 20554955]
STAT3 (Signal transducer and activator of transcription 3) induces transcription of [this gene product] [ExTRI, NTNU.Curated; PMID 24782182]
Binding partners, no direction known: ATXN1 [HPRD, IntAct, Lit-BM-17, SPIKE; PMID 16713569, 23275563, 32814053]; CKS1B [HuRI, IntAct; PMID 25416956, 32296183]; DAZAP2 [HuRI, IntAct; PMID 25416956, 32296183]; ESR1 [IntAct, Lit-BM-17; PMID 15941852]; FOXH1 [HuRI, IntAct; PMID 32296183]; KRTAP12-2 [HuRI, IntAct; PMID 25416956, 32296183]; MDFI [HuRI, IntAct; PMID 25416956, 32296183]; OLIG3 [HuRI, IntAct; PMID 32296183]; PNMA1 [HuRI, IntAct; PMID 25416956, 32296183]

Intercellular roles and location: intracellular

Target: ARID5A
Identifier: Q03989
Protein name: AT-rich interactive domain-containing protein 5A